Organism: Hamiltonella defensa subsp. Acyrthosiphon pisum (strain 5AT)

Sub-pathway: L-serine from 3-phospho-D-glycerate
Step 2 of 3: Phosphoserine aminotransferase, gene serC (HDEF_0290), UniProt C4K3B1, EC 2.6.1.52
  O-phospho-L-serine + 2-oxoglutarate = 3-phosphooxypyruvate + L-glutamate [RHEA:14329]
  4-(phosphooxy)-L-threonine + 2-oxoglutarate = (R)-3-hydroxy-2-oxo-4-phosphooxybutanoate + L-glutamate [RHEA:16573]
  Cofactors: pyridoxal 5'-phosphate
  Location: Cytoplasm
  Function: Catalyzes the reversible conversion of 3-phosphohydroxypyruvate to phosphoserine and of 3-hydroxy-2-oxo-4-phosphonooxybutanoate to phosphohydroxythreonine.
  Evidence for the pathway: by sequence model

Pathway: L-serine biosynthesis (amino-acid biosynthesis) in Hamiltonella defensa subsp. Acyrthosiphon pisum (strain 5AT).
